Organism: Homo sapiens

Regulation collected from pathway and interaction resources:
- LHX4 (LIM/homeobox protein Lhx4) acts on [this gene product] [SPIKE; PMID 18445675]
- Signalling regulators without a cited paper, each inhibits [this gene product]: BCL6, BLVRB, CISH, LEP, MAPRE1, PTPN6 [Wang]
- Signalling regulators without a cited paper, each activates [this gene product]: CRH, EGF, GHRH, GHRL, GHSR, IL1B, IL6, POMC, TFF3, TRH [Wang]; TFF1, TFF2 [Cui2007, Wang]
- POU1F1 (Pituitary-specific positive transcription factor 1) induces transcription of [this gene product] [ExTRI, KEGG, KEGG-MEDICUS, NTNU.Curated, SIGNOR, TRRUST, DoRothEA confidence A; PMID 10390158, 10525051, 10562456, 10652292, 10687855, 11073444, 11081207, 11518797, 11589626, 11874696, 12039061, 12225774, 12673394, 12773133, 12792149, 1409723, 1454833, 15266826, 1584227, 15998782, 1600947, 16043966, 16061841, 16216912, 16322098, 16724305, 16901973, 16914737, 17456792, 17485162, 1779974, 18220741, 1869051, 19427323, 19556346, 1976240, 19808898, 19887646, 2046665, 20978111, 2181288, 2184776, 2188653, 22020338, 2211620, 22199144, 22581457, 22634956, 22890843, 2307370, 24284820, 2550324, 2563596, 2574416, 2740217, 2831625, 7499395, 7529501, 7565785, 7608249, 7649093, 7649480, 7699993, 7740167, 7877625, 7920986, 8148036, 8226986, 8316253, 8370519, 8441408, 8507204, 8612514, 8625613, 8691106, 8702932, 8706656, 8754847, 8879985, 8882721, 9207961, 9220025, 9259323, 9389530, 9475179, 9765286, 9886052, 9928036, 9973253]
- THRA (Thyroid hormone receptor alpha) represses transcription of [this gene product] [ExTRI, NTNU.Curated; PMID 12878587, 1584227, 2033067, 21997736, 3313046, 3466175, 3475698, 8392063, 8469235, 8663468, 9259323]
- HNF4A (Hepatocyte nuclear factor 4-alpha) represses transcription of [this gene product] [DoRothEA-A, ExTRI, HTRI, HTRIdb, TRRUST, DoRothEA confidence A; PMID 10674400, 10803577, 16584384, 17991764]
- CEBPA (CCAAT/enhancer-binding protein alpha) induces transcription of [this gene product] [ExTRI, GEREDB, NTNU.Curated; PMID 11579200, 11914124, 8702932]
- FOSB+JUN complex represses transcription of [this gene product] [ExTRI, NTNU.Curated; PMID 1584227, 18716208, 8226882]
- FOSB+JUNB complex represses transcription of [this gene product] [ExTRI, NTNU.Curated; PMID 1584227, 18716208, 8226882]
- FOSB+JUND complex represses transcription of [this gene product] [ExTRI, NTNU.Curated; PMID 1584227, 18716208, 8226882]
- FOSL1+JUN complex represses transcription of [this gene product] [ExTRI, NTNU.Curated; PMID 1584227, 18716208, 8226882]
- FOSL1+JUNB complex represses transcription of [this gene product] [ExTRI, NTNU.Curated; PMID 1584227, 18716208, 8226882]
- FOSL1+JUND complex represses transcription of [this gene product] [ExTRI, NTNU.Curated; PMID 1584227, 18716208, 8226882]
- FOSL2+JUN complex represses transcription of [this gene product] [ExTRI, NTNU.Curated; PMID 1584227, 18716208, 8226882]
- FOSL2+JUNB complex represses transcription of [this gene product] [ExTRI, NTNU.Curated; PMID 1584227, 18716208, 8226882]
- FOSL2+JUND complex represses transcription of [this gene product] [ExTRI, NTNU.Curated; PMID 1584227, 18716208, 8226882]
- FOS+JUN complex represses transcription of [this gene product] [ExTRI, NTNU.Curated; PMID 1584227, 18716208, 8226882]
- FOS+JUNB complex represses transcription of [this gene product] [ExTRI, NTNU.Curated; PMID 1584227, 18716208, 8226882]
- FOS+JUND complex represses transcription of [this gene product] [ExTRI, NTNU.Curated; PMID 1584227, 18716208, 8226882]
- JUN complex represses transcription of [this gene product] [ExTRI, NTNU.Curated; PMID 1584227, 18716208, 8226882]
- JUNB complex represses transcription of [this gene product] [ExTRI, NTNU.Curated; PMID 1584227, 18716208, 8226882]
- JUNB+JUND complex represses transcription of [this gene product] [ExTRI, NTNU.Curated; PMID 1584227, 18716208, 8226882]
- JUND complex represses transcription of [this gene product] [ExTRI, NTNU.Curated; PMID 1584227, 18716208, 8226882]
- JUN+JUNB complex represses transcription of [this gene product] [ExTRI, NTNU.Curated; PMID 1584227, 18716208, 8226882]
- JUN+JUND complex represses transcription of [this gene product] [ExTRI, NTNU.Curated; PMID 1584227, 18716208, 8226882]
- THRB (Thyroid hormone receptor beta) induces transcription of [this gene product] [ExTRI, NTNU.Curated; PMID 17090972, 7588245, 7750503]
- ZNF292 (Zinc finger protein 292) induces transcription of [this gene product] [ExTRI, GEREDB, SIGNOR; PMID 10687855, 8370519, 8754847]
- CREB1 (Cyclic AMP-responsive element-binding protein 1) induces transcription of [this gene product] [ExTRI, GEREDB, NTNU.Curated; PMID 16293792, 22890843]
- ESR1 (Estrogen receptor) induces transcription of [this gene product] [ExTRI, NTNU.Curated; PMID 8625613, 9259323]
- LHX4 (LIM/homeobox protein Lhx4) induces transcription of [this gene product] [ExTRI, TFe, DoRothEA confidence A; PMID 15998782, 18445675]
- NR3C1 (Glucocorticoid receptor) induces transcription of [this gene product] [ExTRI, NTNU.Curated; PMID 22160539, 3018491]
- USF1 (Upstream stimulatory factor 1) induces transcription of [this gene product] [ExTRI, NTNU.Curated; PMID 1427648, 2659342]
- ETS1 (Protein C-ets-1) induces transcription of [this gene product] [ExTRI, NTNU.Curated; PMID 22160539]
- FOS (Protein c-Fos) represses transcription of [this gene product] [ExTRI, NTNU.Curated; PMID 8226882]
- IKZF1 (DNA-binding protein Ikaros) represses transcription of [this gene product] [ExTRI, NTNU.Curated; PMID 15618287]
- JUN (Transcription factor Jun) induces transcription of [this gene product] [ExTRI, NTNU.Curated; PMID 18716208]
- NR1I2 (Nuclear receptor subfamily 1 group I member 2) induces transcription of [this gene product] [HTRI, HTRIdb, DoRothEA confidence D; PMID 19129222]
- PPARG (Peroxisome proliferator-activated receptor gamma) induces transcription of [this gene product] [ExTRI, NTNU.Curated; PMID 15191358]
- RXRB (Retinoic acid receptor RXR-beta) represses transcription of [this gene product] [ExTRI, NTNU.Curated; PMID 7750503]
- TEAD1 (Transcriptional enhancer factor TEF-1) represses transcription of [this gene product] [ExTRI, NTNU.Curated; PMID 9259315]
- YY1 (Transcriptional repressor protein YY1) represses transcription of [this gene product] [ExTRI, GEREDB, NTNU.Curated; PMID 8941348]

Intercellular roles and location: extracellular, intracellular, ligand, secreted
SignaLink pathways: JAK/STAT; Nuclear hormone receptor

Target: GH1
Identifier: P01241
Protein name: Somatotropin